DMXL2-ROGDI-WDR7 complex
Homo sapiens, CORUM

The DMXL2-ROGDI-WDR7 complex is proposed to act as a chaperone for v-ATPase assembly based on its yeast homolog.

Synonyms: RAVE-like complex
Functions: protein folding
Cell line: HEK293T cells
Purification: pull down
Reference: PMID 35271311

Subunits (3):
- DMXL2 (Dmx like 2): DmX-like protein 2
- ROGDI (rogdi atypical leucine zipper): Protein rogdi homolog
- WDR7 (WD repeat domain 7): WD repeat-containing protein 7
